# hsa-miR-6769b-3p

Organism: Homo sapiens
Source: miRTarBase
Content: experimentally tested microRNA to target interactions; genes are those of the organism named

Weak evidence from HITS-CLIP, PMID 19536157 (50):
- ACADL (acyl-CoA dehydrogenase long chain)
- AMOTL2 (angiomotin like 2)
- ANKMY1 (ankyrin repeat and MYND domain containing 1)
- ASIC4 (acid sensing ion channel subunit family member 4)
- ATP2B1 (ATPase plasma membrane Ca2+ transporting 1)
- B4GALNT3 (beta-1,4-N-acetyl-galactosaminyltransferase 3)
- BACE2 (beta-secretase 2)
- BKGD (beta-keto-L-gulonate decarboxylase)
- CARHSP1 (calcium regulated heat stable protein 1)
- CCBE1 (collagen and calcium binding EGF domains 1)
- CDH8 (cadherin 8)
- CMKLR1 (chemerin chemokine-like receptor 1)
- CRAMP1 (cramped chromatin regulator 1)
- CRTC1 (CREB regulated transcription coactivator 1)
- DPYSL5 (dihydropyrimidinase like 5)
- EDN2 (endothelin 2)
- EMCN (endomucin)
- EXO5 (exonuclease 5)
- GALNT10 (polypeptide N-acetylgalactosaminyltransferase 10)
- GGA1 (golgi associated, gamma adaptin ear containing, ARF binding protein 1)
- GMPR (guanosine monophosphate reductase)
- GRIN2A (glutamate ionotropic receptor NMDA type subunit 2A)
- GYS1 (glycogen synthase 1)
- IFNAR2 (interferon alpha and beta receptor subunit 2)
- KCNC3 (potassium voltage-gated channel subfamily C member 3)
- LDLRAD4 (low density lipoprotein receptor class A domain containing 4)
- LHX5 (LIM homeobox 5)
- MACC1 (MET transcriptional regulator MACC1)
- MAPK1 (mitogen-activated protein kinase 1)
- MTPN (myotrophin)
- NAT14 (N-acetyltransferase 14 (putative))
- NOAZFP (nucleolar atypical zinc finger)
- OPA3 (outer mitochondrial membrane lipid metabolism regulator OPA3)
- PKDREJ (polycystin family receptor for egg jelly)
- POU6F1 (POU class 6 homeobox 1)
- PPP6R1 (protein phosphatase 6 regulatory subunit 1)
- PSG4 (pregnancy specific beta-1-glycoprotein 4)
- RHOA (ras homolog family member A)
- SETD1A (SET domain containing 1A, histone lysine methyltransferase)
- SLC16A5 (solute carrier family 16 member 5)
- STK40 (serine/threonine kinase 40)
- TMEM178B (transmembrane protein 178B)
- TMPRSS5 (transmembrane serine protease 5)
- TTLL11 (tubulin tyrosine ligase like 11)
- TYW3 (tRNA-yW synthesizing protein 3 homolog)
- ZBTB39 (zinc finger and BTB domain containing 39)
- ZNF391 (zinc finger protein 391)
- ZNF470 (zinc finger protein 470)
- ZSCAN16 (zinc finger and SCAN domain containing 16)
- ZSWIM9 (zinc finger SWIM-type containing 9)

Weak evidence from HITS-CLIP, PMID 21572407 (1):
VCAM1

Weak evidence from HITS-CLIP, PMID 23313552 (7):
SPRING1 HNRNPA1 RREB1 TFRC GTF3C4 HNRNPA1L2 ZNF185

Weak evidence from HITS-CLIP, PMID 23824327 (137):
CFAP97D1 ADAM19 PAK3 ONECUT3 TMCC2 SLCO5A1 TMEM170A CEP104 IFT38 DENR ITK FRMD6 SMG7 EHD4 CDC42EP4 CALHM5 PSMB5 ABI2 ZNF516 DHTKD1 NDNF TMCO1 EPPIN-WFDC6 CREBBP TMEM151B
RALY MTSS1 PTPN14 SHOX TDRD6 QPRT MTFR1L FCRL4 SLC4A1 SDHAF2 ADCY6 KRT32 RRM2 ZNF281 CATSPER4 FOXE1 TIMM10 MAP3K9 AIFM2 ZCCHC2 FOXL1 CCDC93 TMEM239 RAB8A CYBB
OR6A2 SLC27A4 URGCP-MRPS24 XKR4 CMBL PTGDR2 TBL2 SORCS2 UHMK1 ASAH2B TRIM66 EPPIN UBXN2A DNAH10OS KCNN3 TMEM45B MYOCD PHF21B PHAX SHISA6 PLCXD3 TRAPPC2L ETV3 STC1 FBXO9
EFTUD2 DPY19L1 MTCL3 HIVEP3 THBS2 ZNF85 NUDT5 NFAM1 TXLNB KANSL1 CHCHD3 PKHD1L1 ZNF286A PCP4L1 SKI C8orf33 ITGA1 POLR3D CAMK2N1 CCDC174 PLSCR1 DEPP1 MYPN SYNRG WNT4
PITPNM3 KLHL21 GOSR2 SMARCE1 PANK3 ACSBG1 VPS13D NDUFB5 TMEM233 KIAA0408 OXSR1 ACTN2 SERPINA3 POU3F1 DIAPH1 FAM110A ABCC12 IGLON5 PANK1 GDAP1L1 A4GALT GPR37L1 NLRP9 RAB17 ZNF518B
RAB13 GRID1 PLXNA3 PRLR CPXM2 BNC2 TGFBR3 DTHD1 CCR5 SEL1L3 BARHL2 ATP9A

Weak evidence from HITS-CLIP, PMID 24906430 (2):
- ASAH2 (N-acylsphingosine amidohydrolase 2)
- LINS1 (lines homolog 1)

Weak evidence from HITS-CLIP, PMID 28735896 (1):
- ERC1 (ELKS/RAB6-interacting/CAST family member 1)

Weak evidence from PAR-CLIP, PMID 20371350 (1):
- EFHC1 (EF-hand domain containing 1)

Weak evidence from PAR-CLIP, PMID 22012620 (4):
- AHSA2P (activator of HSP90 ATPase homolog 2, pseudogene)
- PDZD8 (PDZ domain containing 8)
- PEX5L (peroxisomal biogenesis factor 5 like)
- RUNX1 (RUNX family transcription factor 1)

Weak evidence from PAR-CLIP, PMID 23446348 (1):
- ARHGDIA (Rho GDP dissociation inhibitor alpha)

Weak evidence from PAR-CLIP, PMID 23592263 (4):
ADRB1, NAA50, NACC1, SETD1B

Weak evidence from PAR-CLIP, PMID 24398324 (1):
- VAV3 (vav guanine nucleotide exchange factor 3)

Weak evidence from PAR-CLIP, PMID 26701625 (2):
HLA-C HDGF
